Organism: Pseudomonas aeruginosa PAO1
Source: PAMDB

Proteins:
Cytidylate kinase (cmk, PA3163); Nucleoside diphosphate kinase (ndk, PA3807)

Metabolites:
CTP; CMP; ATP; ADP; CDP

Pathway: CMP phosphorylation (PWY-7205)